Organism: Escherichia coli O157:H7 (strain EC4115 / EHEC)

Member: Phosphatidylglycerol--prolipoprotein diacylglyceryl transferase, gene lgt (ECH74115_4094), UniProt B5Z4E5, EC 2.5.1.145
  L-cysteinyl-[prolipoprotein] + a 1,2-diacyl-sn-glycero-3-phospho-(1'-sn-glycerol) = an S-1,2-diacyl-sn-glyceryl-L-cysteinyl-[prolipoprotein] + sn-glycerol 1-phosphate + H(+) [RHEA:56712]
  Location: Cell inner membrane; Multi-pass membrane protein
  Evidence for the pathway: by sequence model

Pathway: lipoprotein biosynthesis (diacylglyceryl transfer) (protein modification) in Escherichia coli O157:H7 (strain EC4115 / EHEC).
